A drug

Properties:
- Formula: C6H10N2O5
- Exact mass: 190.0590
- Mol weight: 190.15

Efficacy:
- Antihyperammonemic, CPS1 activator

Diseases:
- NAGS deficiency

Targets:
- CPS1

Pathways of the targets:
- Arginine biosynthesis (hsa00220)
- Alanine, aspartate and glutamate metabolism (hsa00250)
- Nitrogen metabolism (hsa00910)

Networks:
- Urea cycle (nt06010)

The drug described above: Carglumic acid (JAN/USAN/INN)
KEGG drug D07130
Also called: Carbaglu (TN)

Classification:
- Anatomical Therapeutic Chemical (ATC) classification > A ALIMENTARY TRACT AND METABOLISM > A16 OTHER ALIMENTARY TRACT AND METABOLISM PRODUCTS > A16A OTHER ALIMENTARY TRACT AND METABOLISM PRODUCTS > A16AA Amino acids and derivatives > A16AA05 Carglumic acid
- USP drug classification > Electrolytes/Minerals/Metals/Vitamins > Electrolyte/ Mineral Replacement > Carglumic  Acid
- Therapeutic category of drugs in Japan > 3  Agents affecting metabolism > 39  Other agents affecting metabolism > 399  Miscellaneous > 3999  Others
- Target-based classification of drugs > Enzymes > Ligases (EC6) > Carbamoyl-phosphate synthase > CPS1
- New drug approvals in the USA [br08319.html] > New molecular entities and new therapeutic biological products
- New drug approvals in Europe [br08329.html] > European public assessment reports (EPAR) authorised medicine
- New drug approvals in Japan [br08318.html] > Drugs with new active ingredients
- New drug approvals in the USA, Europe and Japan [br08328.html] > Approval dates by FDA, EMA and PMDA
- Pharmacogenomic biomarkers [br08341.html] > Germline mutations in genetic disorder treatments

Comment:
- N-acetylglutamate analog
- Treatment of hyperammonaemia due to N-acetylglutamate synthase (NAGS) deficiency
- Same as: C05829
- Therapeutic category: 3999
- ATC code: A16AA05
- Product: D07130<JP/US>

Cross-references:
- CAS: 1188-38-1
- PubChem: 51091469
- ChEBI: 71028
- LigandBox: D07130
